Retinoid X Receptor: Cellular and Biochemical Roles of Nuclear Receptor with a Focus on Neuropathological Involvement
Retinoid X Receptor: Cellular and Biochemical Roles of Nuclear Receptor with a Focus on Neuropathological Involvement. Samridhi Sharma, et al. Mol Neurobiol. 2022;59(4):2027-2050. PMC9015987, F5

RXR in glucose metabolism: PPARγ/RXR heterodimer complex is activated by synthetic ligand thiazolidinedione, e.g. rosiglitazone, or by 9-cis-RA. This activation upregulates the expression of genes involved in glucose metabolism, e.g. glucose transporter (GLUT4) and mRNA expression of MCPT, SCD1, and CD36. The increased expression of GLUT4 mediates insulin signalling pathway and increases the ability of the cells to take up glucose. Insulin binds to its receptor phosphorylated insulin receptor substrate (IRS) which activates and translocate phosphatidylinositol-3-kinase (PI3K) to the plasma membrane, and PI3K phosphorylates phosphatidylinositol 4,5-biphosphate (PIP2) to phosphatidylinositol-3,4,5-biphosphate (PIP3) and then to AKT. AKT promotes translocation of GLUT4 to cell membrane leading to increased glucose uptake. This process stimulates protein synthesis, glycogenesis, and lipogenesis and decrease gluconeogenesis

Candidate Mus musculus genes, from OCR of the figure and alias matching: Pdk1, Scd1, Cd36
